Organism: Psychrobacter arcticus (strain DSM 17307 / VKM B-2377 / 273-4)

Member: Fructose-1,6-bisphosphatase class 1, gene fbp (Psyc_0541), UniProt Q4FUA6, EC 3.1.3.11
  beta-D-fructose 1,6-bisphosphate + H2O = beta-D-fructose 6-phosphate + phosphate [RHEA:11064]
  Cofactors: Mg(2+)
  Location: Cytoplasm
  Evidence for the pathway: by sequence model
Member: Glucose-6-phosphate isomerase, gene pgi (Psyc_0109), UniProt Q4FVH5, EC 5.3.1.9
  alpha-D-glucose 6-phosphate = beta-D-fructose 6-phosphate [RHEA:11816]
  Location: Cytoplasm
  Evidence for the pathway: by sequence model
Member: Triosephosphate isomerase, gene tpiA (Psyc_0065), UniProt Q4FVL9, EC 5.3.1.1
  D-glyceraldehyde 3-phosphate = dihydroxyacetone phosphate [RHEA:18585]
  Location: Cytoplasm
  Evidence for the pathway: by sequence model

Pathway: gluconeogenesis (carbohydrate biosynthesis) in Psychrobacter arcticus (strain DSM 17307 / VKM B-2377 / 273-4).
